Pathway: chorismate biosynthesis
Organism: Streptomyces avermitilis (strain ATCC 31267 / DSM 46492 / JCM 5070 / NBRC 14893 / NCIMB 12804 / NRRL 8165 / MA-4680)

Class: Metabolic intermediate biosynthesis

Sub-pathway: chorismate from D-erythrose 4-phosphate and phosphoenolpyruvate
Step 2 of 7: 3-dehydroquinate synthase, gene aroB (SAV_6856), UniProt Q827R8, EC 4.2.3.4
  7-phospho-2-dehydro-3-deoxy-D-arabino-heptonate = 3-dehydroquinate + phosphate [RHEA:21968]
  Cofactors: NAD(+), Co(2+), Zn(2+)
  Location: Cytoplasm
  Evidence for the pathway: by sequence model
Step 3 of 7: 3-dehydroquinate dehydratase, gene aroQ (SAV_6280), UniProt Q829X9, EC 4.2.1.10
  3-dehydroquinate = 3-dehydroshikimate + H2O [RHEA:21096]
  Function: Catalyzes a trans-dehydration via an enolate intermediate.
  Evidence for the pathway: by sequence model
Step 4 of 7: Shikimate dehydrogenase (NADP(+)), gene aroE (SAV_1777), UniProt Q82M83, EC 1.1.1.25
  shikimate + NADP(+) = 3-dehydroshikimate + NADPH + H(+) [RHEA:17737]
  Function: Involved in the biosynthesis of the chorismate, which leads to the biosynthesis of aromatic amino acids. Catalyzes the reversible NADPH linked reduction of 3-dehydroshikimate (DHSA) to yield shikimate (SA).
  Evidence for the pathway: by sequence model
Step 5 of 7: Shikimate kinase, gene aroK (SAV_6855), UniProt Q827R9, EC 2.7.1.71
  shikimate + ATP = 3-phosphoshikimate + ADP + H(+) [RHEA:13121]
  Cofactors: Mg(2+)
  Location: Cytoplasm
  Evidence for the pathway: by sequence model
Step 6 of 7: 3-phosphoshikimate 1-carboxyvinyltransferase, gene aroA (SAV_3042), UniProt Q82IU1, EC 2.5.1.19
  3-phosphoshikimate + phosphoenolpyruvate => 5-O-(1-carboxyvinyl)-3-phosphoshikimate + phosphate [RHEA:21256]
  Location: Cytoplasm
  Evidence for the pathway: by sequence model
Step 7 of 7: Chorismate synthase, gene aroC (SAV_6854), UniProt Q827S0, EC 4.2.3.5
  5-O-(1-carboxyvinyl)-3-phosphoshikimate = chorismate + phosphate [RHEA:21020]
  Cofactors: FMNH2
  Evidence for the pathway: by sequence model
